MNXR201012: reaction in the MetaNetX namespace

Reaction: a 1,2-diacyl-sn-glycero-3-phospho-(1D-myo-inositol-3-phosphate) [side 1] = a 1,2-diacyl-sn-glycero-3-phospho-(1D-myo-inositol-3-phosphate) [side 2]
Mass and charge balanced. Transport between compartments.

The same reaction in each source database:
- Rhea 67920: a 1,2-diacyl-sn-glycero-3-phospho-(1D-myo-inositol-3-phosphate)(in) = a 1,2-diacyl-sn-glycero-3-phospho-(1D-myo-inositol-3-phosphate)(out)
